MNXR150489: reaction in the MetaNetX namespace

Reaction: lupanine (MNXM733439) = 17-oxosparteine (MNXM739330)
Mass and charge balanced.

The same reaction in each source database:
- MetaCyc RXN-8692: 17-oxosparteine => lupanine
